5-methylbenzimidazole ribotide phosphate (cpd31494) in ModelSEED biochemistry

formula C13H15N2O7P, charge -2, mass 342.244; SMILES Cc1ccc2c(c1)ncn2[C@H]1O[C@H](COP(=O)([O-])[O-])[C@@H](O)[C@H]1O; InChIKey HGUDFQQPANTQEU-LPWJVIDDSA-L

Synonyms: N1-(5'-phospho-alpha-D-ribosyl)-5-methylbenzimidazole; [(2R,3S,4R,5S)-3,4-dihydroxy-5-(5-methyl-1,3-benzodiazol-1-yl)oxolan-2-yl]methyl phosphate

MetaCyc CPD-20838

Formed in:
- Nicotinate ribonucleotide + 5-methyl-1H-benzimidazole <=> H+ + Niacin + 5-methylbenzimidazole ribotide phosphate (rxn46713)
Consumed in:
- Adenosylcobinamide-GDP + 5-methylbenzimidazole ribotide phosphate <=> 2 H+ + GMP + 5-methylbenzimidazolyl cobamide 5'-phosphate (rxn45110)